Respiratory chain complex I (intermediate IV/310kD), mitochondrial

Organism: Homo sapiens

Subunits:
NADH-ubiquinone oxidoreductase chain 1 (MT-ND1, UniProt P03886), EC 1.6.5.3. Core subunit of the mitochondrial membrane respiratory chain NADH dehydrogenase (Complex I) that is believed to belong to the minimal assembly required for catalysis. Complex I functions in the transfer of electrons from NADH to the respiratory chain. The immediate electron acceptor for the enzyme is believed to be ubiquinone (By similarity).
NADH dehydrogenase [ubiquinone] 1 alpha subcomplex subunit 9, mitochondrial (NDUFA9, UniProt Q16795). Accessory subunit of the mitochondrial membrane respiratory chain NADH dehydrogenase (Complex I), that is believed not to be involved in catalysis. Complex I functions in the transfer of electrons from NADH to the respiratory chain. The immediate electron acceptor for the enzyme is believed to be ubiquinone
NADH dehydrogenase [ubiquinone] iron-sulfur protein 2, mitochondrial (NDUFS2, UniProt O75306), EC 1.6.5.3; 1.6.99.3. Core subunit of the mitochondrial membrane respiratory chain NADH dehydrogenase (Complex I) that is believed to belong to the minimal assembly required for catalysis. Complex I functions in the transfer of electrons from NADH to the respiratory chain. The immediate electron acceptor for the enzyme is believed to be ubiquinone (By similarity).
NADH dehydrogenase [ubiquinone] iron-sulfur protein 3, mitochondrial (NDUFS3, UniProt O75489), EC 1.6.5.3; 1.6.99.3. Core subunit of the mitochondrial membrane respiratory chain NADH dehydrogenase (Complex I) that is believed to belong to the minimal assembly required for catalysis. Complex I functions in the transfer of electrons from NADH to the respiratory chain. The immediate electron acceptor for the enzyme is believed to be ubiquinone (By similarity).